terminal olefins biosynthesis I (MetaCyc pathway; reactions matched in BKMS-react)

- no enzyme assigned: long-chain fatty acid + hydrogen peroxide + H+ = terminal olefin + CO2 + H2O
   note: natural substrates, protein
   ids: MetaCyc RXN-13243
Gene names in square brackets are Swiss-Prot proteins with that EC number.